Causal activity model. Organism: Danio rerio.

1. activity of pgrmc1 [mutant phenotype: PMID 33867527]
   is causally upstream of or within maintenance of lens transparency [mutant phenotype: PMID 33867527]

Gene products: pgrmc1

Model: maintenance of lens transparency enabled by pgrmc1 (D.rerio)